RHEA:36483: (5Z,8Z,11Z,14Z,17Z)-eicosapentaenoyl-CoA + malonyl-CoA + H(+) = 3-oxo-(7Z,10Z,13Z,16Z,19Z)-docosapentaenoyl-CoA + CO2 + CoA

Participants:
- (5Z,8Z,11Z,14Z,17Z)-eicosapentaenoyl-CoA [(5Z,8Z,11Z,14Z,17Z)-icosapentaenoyl-CoA(4−)]: CHEBI:73862; formula C41H60N7O17P3S, charge -4; SMILES CC/C=C\C/C=C\C/C=C\C/C=C\C/C=C\CCCC(=O)SCCNC(=O)CCNC(=O)[C@H](O)C(C)(C)COP(=O)([O-])OP(=O)([O-])OC[C@H]1O[C@@H](n2cnc3c(N)ncnc32)[C@H](O)[C@@H]1OP(=O)([O-])[O-]
- malonyl-CoA [malonyl-CoA(5−)]: CHEBI:57384; formula C24H33N7O19P3S, charge -5; SMILES CC(C)(COP(=O)([O-])OP(=O)([O-])OC[C@H]1O[C@@H](n2cnc3c(N)ncnc32)[C@H](O)[C@@H]1OP(=O)([O-])[O-])[C@@H](O)C(=O)NCCC(=O)NCCSC(=O)CC(=O)[O-]
- H(+) [hydron]: CHEBI:15378; formula H, charge 1; SMILES [H+]
- 3-oxo-(7Z,10Z,13Z,16Z,19Z)-docosapentaenoyl-CoA [(7Z,10Z,13Z,16Z,19Z)-3-oxodocosapentaenoyl-CoA(4−)]: CHEBI:73863; formula C43H62N7O18P3S, charge -4; SMILES CC/C=C\C/C=C\C/C=C\C/C=C\C/C=C\CCCC(=O)CC(=O)SCCNC(=O)CCNC(=O)[C@H](O)C(C)(C)COP(=O)([O-])OP(=O)([O-])OC[C@H]1O[C@@H](n2cnc3c(N)ncnc32)[C@H](O)[C@@H]1OP(=O)([O-])[O-]
- CO2 [carbon dioxide]: CHEBI:16526; formula CO2, charge 0; SMILES O=C=O
- CoA [coenzyme A(4−)]: CHEBI:57287; formula C21H32N7O16P3S, charge -4; SMILES CC(C)(COP(=O)([O-])OP(=O)([O-])OC[C@H]1O[C@@H](n2cnc3c(N)ncnc32)[C@H](O)[C@@H]1OP(=O)([O-])[O-])[C@@H](O)C(=O)NCCC(=O)NCCS
Reaction SMILES (left to right): CC/C=C\C/C=C\C/C=C\C/C=C\C/C=C\CCCC(=O)SCCNC(=O)CCNC(=O)[C@H](O)C(C)(C)COP(=O)([O-])OP(=O)([O-])OC[C@H]1O[C@@H](N2C=NC3=C2N=CN=C3N)[C@H](O)[C@@H]1OP(=O)([O-])[O-].CC(C)(COP(=O)([O-])OP(=O)([O-])OC[C@H]1O[C@@H](N2C=NC3=C2N=CN=C3N)[C@H](O)[C@@H]1OP(=O)([O-])[O-])[C@@H](O)C(=O)NCCC(=O)NCCSC(=O)CC(=O)[O-].[H+]>>CC/C=C\C/C=C\C/C=C\C/C=C\C/C=C\CCCC(=O)CC(=O)SCCNC(=O)CCNC(=O)[C@H](O)C(C)(C)COP(=O)([O-])OP(=O)([O-])OC[C@H]1O[C@@H](N2C=NC3=C2N=CN=C3N)[C@H](O)[C@@H]1OP(=O)([O-])[O-].O=C=O.CC(C)(COP(=O)([O-])OP(=O)([O-])OC[C@H]1O[C@@H](N2C=NC3=C2N=CN=C3N)[C@H](O)[C@@H]1OP(=O)([O-])[O-])[C@@H](O)C(=O)NCCC(=O)NCCS
Status: approved, chemically balanced.
Specific form of: a long-chain fatty acyl-CoA + malonyl-CoA + H(+) = a long-chain 3-oxo-fatty acyl-CoA + CO2 + CoA (RHEA:87635)

Enzymes curated in Swiss-Prot (12 proteins, 9 organisms):
- Homo sapiens (Human): ELOVL2, Very long chain fatty acid elongase 2 (Q9NXB9; physiological direction left-to-right; experimental; PMID:11734209, PMID:12371743); ELOVL5, Very long chain fatty acid elongase 5 (Q9NYP7; physiological direction left-to-right; experimental; PMID:10970790)
- Mus musculus (Mouse): Elovl5, Very long chain fatty acid elongase 5 (Q8BHI7; by similarity); Elovl2, Very long chain fatty acid elongase 2 (Q9JLJ4; physiological direction left-to-right; experimental; PMID:12371743)
- Rattus norvegicus (Rat): Elovl2, Very long chain fatty acid elongase 2 (D4A612; physiological direction left-to-right; experimental; PMID:22216341, PMID:23873268); Elovl5, Very long chain fatty acid elongase 5 (Q920L7; physiological direction left-to-right; experimental; PMID:22216341, PMID:23873268)
- Bos taurus (Bovine): ELOVL5, Very long chain fatty acid elongase 5 (Q2KJD9; physiological direction left-to-right; by similarity)
- Macaca fascicularis (Crab-eating macaque) (Cynomolgus monkey): ELOVL5, Very long chain fatty acid elongase 5 (Q4R516; physiological direction left-to-right; by similarity)
- Pongo abelii (Sumatran orangutan) (Pongo pygmaeus abelii): ELOVL5, Very long chain fatty acid elongase 5 (Q5RFL5; physiological direction left-to-right; by similarity)
- Tachysurus fulvidraco (Yellow catfish) (Pimelodus fulvidraco): ELOVL5, Very long chain fatty acid elongase 5 (A0A0C5PHQ7; physiological direction left-to-right; by similarity)
- Xenopus laevis (African clawed frog): elovl5, Very long chain fatty acid elongase 5 (Q32NI8; physiological direction left-to-right; by similarity)
- Xenopus tropicalis (Western clawed frog) (Silurana tropicalis): elovl5, Very long chain fatty acid elongase 5 (Q5M8U1; physiological direction left-to-right; by similarity)

Literature: PMID:22216341, PMID:12371743, PMID:23597093, PMID:11734209
